One subsystem of Ankrah2021 - Genome scale metabolic model of Drosophila gut microbe Lactobacillus brevis (BioModels MODEL2002040005), a genome-scale metabolic model of Levilactobacillus brevis: 3 reactions and 6 genes.

1. Phosphoglycolate phosphatase, EC 3.1.3.18
   2-Phosphoglycolate + H2O -> Glycolate + Phosphate  (cytoplasm)
   Genes: LbDm2_0071 or LbDm2_1905 or LbDm2_0452

2. Glycolaldehyde dehydrogenase, EC 1.2.1.21
   Glycolaldehyde + H2O + Nicotinamide adenine dinucleotide -> Glycolate + 2 H+ + Nicotinamide adenine dinucleotide - reduced  (cytoplasm)
   Genes: non-geneassociatedreaction

3. Hydroxypyruvate reductase (NADH), EC 1.1.1.81, 1.1.1.29, 1.1.1.26
   H+ + Hydroxypyruvate + Nicotinamide adenine dinucleotide - reduced -> (R)-Glycerate + Nicotinamide adenine dinucleotide  (cytoplasm)
   Genes: LbDm2_1273 or LbDm2_1777

Genes: LbDm2_0071, LbDm2_1905, LbDm2_0452, non-geneassociatedreaction, LbDm2_1273, LbDm2_1777

Subsystem: Glyoxylate and dicarboxylate metabolism